propionate--CoA ligase
Rhea reaction RHEA:20373

Enzyme classification: EC 6.2.1.17, propionate--CoA ligase
Equation: propanoate + ATP + CoA = propanoyl-CoA + AMP + diphosphate
Left side:
- propanoate [propionate]: CHEBI:17272; formula C3H5O2, charge -1; SMILES CCC(=O)[O-]
- ATP [ATP(4−)]: CHEBI:30616; formula C10H12N5O13P3, charge -4; SMILES Nc1ncnc2c1ncn2[C@@H]1O[C@H](COP(=O)([O-])OP(=O)([O-])OP(=O)([O-])[O-])[C@@H](O)[C@H]1O
- CoA [coenzyme A(4−)]: CHEBI:57287; formula C21H32N7O16P3S, charge -4; SMILES CC(C)(COP(=O)([O-])OP(=O)([O-])OC[C@H]1O[C@@H](n2cnc3c(N)ncnc32)[C@H](O)[C@@H]1OP(=O)([O-])[O-])[C@@H](O)C(=O)NCCC(=O)NCCS
Right side:
- propanoyl-CoA [propionyl-CoA(4−)]: CHEBI:57392; formula C24H36N7O17P3S, charge -4; SMILES CCC(=O)SCCNC(=O)CCNC(=O)[C@H](O)C(C)(C)COP(=O)([O-])OP(=O)([O-])OC[C@H]1O[C@@H](n2cnc3c(N)ncnc32)[C@H](O)[C@@H]1OP(=O)([O-])[O-]
- AMP [adenosine 5'-monophosphate(2−)]: CHEBI:456215; formula C10H12N5O7P, charge -2; SMILES Nc1ncnc2c1ncn2[C@@H]1O[C@H](COP(=O)([O-])[O-])[C@@H](O)[C@H]1O
- diphosphate [diphosphate(3−)]: CHEBI:33019; formula HO7P2, charge -3; SMILES O=P([O-])([O-])OP(=O)([O-])O
Reaction SMILES (left to right): CCC(=O)[O-].NC1=NC=NC2=C1N=CN2[C@@H]1O[C@H](COP(=O)([O-])OP(=O)([O-])OP(=O)([O-])[O-])[C@@H](O)[C@H]1O.CC(C)(COP(=O)([O-])OP(=O)([O-])OC[C@H]1O[C@@H](N2C=NC3=C2N=CN=C3N)[C@H](O)[C@@H]1OP(=O)([O-])[O-])[C@@H](O)C(=O)NCCC(=O)NCCS>>CCC(=O)SCCNC(=O)CCNC(=O)[C@H](O)C(C)(C)COP(=O)([O-])OP(=O)([O-])OC[C@H]1O[C@@H](N2C=NC3=C2N=CN=C3N)[C@H](O)[C@@H]1OP(=O)([O-])[O-].NC1=NC=NC2=C1N=CN2[C@@H]1O[C@H](COP(=O)([O-])[O-])[C@@H](O)[C@H]1O.O=P([O-])([O-])OP(=O)([O-])O
Status: approved, chemically balanced.
Gene Ontology function: GO:0050218 propionate-CoA ligase activity
Cross-references: EcoCyc PROPIONATE--COA-LIGASE-RXN; MetaCyc PROPIONATE--COA-LIGASE-RXN; KEGG R00925
Specific form of: a short-chain fatty acid + ATP + CoA = a short-chain fatty acyl-CoA + AMP + diphosphate (RHEA:52860)

Enzymes curated in Swiss-Prot (21 proteins, 11 organisms):
- Aspergillus oryzae (strain ATCC 42149 / RIB 40) (Yellow koji mold): ppsA, Acyl-CoA ligase ppsA (Q2UB01; physiological direction left-to-right; experimental; PMID:32885554)
- Homo sapiens (Human): ACSM3, Acyl-coenzyme A synthetase ACSM3, mitochondrial (Q53FZ2; physiological direction left-to-right; by similarity); ACSS3, Acyl-CoA synthetase short-chain family member 3, mitochondrial (Q9H6R3; physiological direction left-to-right; experimental; PMID:28003429); ACSS2, Acetyl-coenzyme A synthetase, cytoplasmic (Q9NR19; physiological direction left-to-right; experimental; PMID:38369012); ACSS1, Acetyl-coenzyme A synthetase 2-like, mitochondrial (Q9NUB1; physiological direction left-to-right; by similarity)
- Humulus lupulus (European hop): CCL4, 2-methylpropanoate--CoA ligase CCL4 (M4IQQ5; physiological direction left-to-right; experimental; PMID:23300257); CCL3, Acetate--CoA ligase CCL3 (M4IS88; physiological direction left-to-right; experimental; PMID:23300257)
- Metallosphaera sedula (strain ATCC 51363 / DSM 5348 / JCM 9185 / NBRC 15509 / TH2): Msed_0394, 4-hydroxybutyrate--CoA ligase 2 (A4YDR9; experimental; PMID:23258541); Msed_0406, 4-hydroxybutyrate--CoA ligase 1 (A4YDT1; experimental; PMID:23258541)
- Mus musculus (Mouse): Acss3, Acyl-CoA synthetase short-chain family member 3, mitochondrial (Q14DH7; physiological direction left-to-right; by similarity); Acsm3, Acyl-coenzyme A synthetase ACSM3, mitochondrial (Q3UNX5; physiological direction left-to-right; experimental; PMID:11470804); Acss1, Acetyl-coenzyme A synthetase 2-like, mitochondrial (Q99NB1; physiological direction left-to-right; experimental; PMID:11150295); Acss2, Acetyl-coenzyme A synthetase, cytoplasmic (Q9QXG4; physiological direction left-to-right; experimental; PMID:11150295)
- Penicillium rubens (strain ATCC 28089 / DSM 1075 / NRRL 1951 / Wisconsin 54-1255) (Penicillium chrysogenum): phl, Phenylacetyl-CoA ligase (B6HVC6; physiological direction left-to-right; experimental; PMID:18834333)
- Rattus norvegicus (Rat): Acss3, Acyl-CoA synthetase short-chain family member 3, mitochondrial (A0A0G2K047; physiological direction left-to-right; experimental; PMID:28003429); Acsm3, Acyl-coenzyme A synthetase ACSM3, mitochondrial (Q6SKG1; physiological direction left-to-right; by similarity)
- Bos taurus (Bovine): ACSS3, Acyl-CoA synthetase short-chain family member 3, mitochondrial (A7MB45; physiological direction left-to-right; by similarity)
- Escherichia coli (strain K12): prpE, Propionate--CoA ligase (P77495)
- Pongo abelii (Sumatran orangutan) (Pongo pygmaeus abelii): ACSS3, Acyl-CoA synthetase short-chain family member 3, mitochondrial (Q5REB8; physiological direction left-to-right; by similarity); ACSM3, Acyl-coenzyme A synthetase ACSM3, mitochondrial (Q5REV5; physiological direction left-to-right; by similarity)
- Salmonella typhimurium (strain LT2 / SGSC1412 / ATCC 700720): prpE, Propionate--CoA ligase (P55912)

Literature: PMID:28003429, PMID:23300257, PMID:11470804
